MNXR170401: reaction in the MetaNetX namespace

Reaction: hexadecanoyl-[ACP] + 1-hexadecanoyl-sn-glycero-3-phosphate = holo-[ACP] + 1,2-dihexadecanoyl-sn-glycero-3-phosphate
Not balanced or not checked.
Compounds:
- hexadecanoyl-[ACP] (MNXM1091262; rheaG:9652)
- 1-hexadecanoyl-sn-glycero-3-phosphate (MNXM732965; chebi:57518), C19H37O7P, charge -2, SMILES CCCCCCCCCCCCCCCC(=O)OC[C@@H](O)COP(=O)([O-])[O-]
- holo-[ACP] (MNXM1091285; rheaG:9685)
- 1,2-dihexadecanoyl-sn-glycero-3-phosphate (MNXM731668; chebi:72859), C35H67O8P, charge -2, SMILES CCCCCCCCCCCCCCCC(=O)OC[C@H](COP(=O)([O-])[O-])OC(=O)CCCCCCCCCCCCCCC

The same reaction in each source database:
- Rhea 54972: hexadecanoyl-[ACP] + 1-hexadecanoyl-sn-glycero-3-phosphate = 1,2-dihexadecanoyl-sn-glycero-3-phosphate + holo-[ACP]
